Reaction: myo-inositol + D-galactosylononitol = alpha-D-galactosyl-(1->3)-1D-myo-inositol + 1D-5-O-methyl-myo-inositol
Mass and charge balanced.
Compounds:
- myo-inositol (MNXM1105941; chebi:17268), C6H12O6, charge 0, SMILES O[C@H]1[C@H](O)[C@@H](O)[C@H](O)[C@@H](O)[C@H]1O
- D-galactosylononitol (MNXM7240; metacycM:CPD-8058), C13H24O11, charge 0, SMILES CO[C@H]1[C@H](O)[C@@H](O)[C@@H](O)[C@@H](O)[C@@H]1O[C@H]1O[C@H](CO)[C@H](O)[C@H](O)[C@H]1O
- alpha-D-galactosyl-(1->3)-1D-myo-inositol (MNXM1371206; chebi:17505), C12H22O11, charge 0, SMILES OC[C@H]1O[C@H](O[C@@H]2[C@@H](O)[C@H](O)[C@@H](O)[C@H](O)[C@@H]2O)[C@H](O)[C@@H](O)[C@H]1O
- 1D-5-O-methyl-myo-inositol (MNXM3145; chebi:15975), C7H14O6, charge 0, SMILES CO[C@H]1[C@H](O)[C@@H](O)[C@@H](O)[C@@H](O)[C@@H]1O

The same reaction in each source database:
- ModelSEED: Galactinol + Sequoyitol = L-Inositol + D-galactosylononitol

Names: RXN-8292.c
EC numbers: 2.4.1.-
Source identifiers: ModelSEED rxn24760
MetaNetX MNXR197122
